scEFSC: Accurate single-cell RNA-seq data analysis via ensemble consensus clustering based on multiple feature selections
scEFSC: Accurate single-cell RNA-seq data analysis via ensemble consensus clustering based on multiple feature selections. Chuang Bian, et al. Comput Struct Biotechnol J. 2022;20:2181-2197. PMC9108753, F10

(a) The KEGG database indicates Th17 cell differentiation (hsa04659). (b) The KEGG database indicates the Wnt signaling pathway (hsa04310).

Text mining of the figure suggests these Homo sapiens genes: TH, SOST, BAMBI, RYK, ECD, GDA, LAT, IL25, POR, AR, APC, SKP1, MAK, TOX, ROCK2, CA1, CBY1, NLK, BORA
Text mining of the figure suggests these Mus musculus genes: tm, pcp, Ad, Th, Sost, Bambi, stm, It, Loricrin, Ryk, Ecd, Gda, Lat, Por, Ty, nd, dm, Ar, Apc, Skp1, Mak, Tox, Ng, Rock2, Pat, Cby1, Nlk, Bora
